Model depicting miR-155-mediated modulation of macrophage apoptosis
MicroRNA-155 Is Required for Mycobacterium bovis BCG-Mediated Apoptosis of Macrophages. Devram Sampat Ghorpade, et al. Mol Cell Biol. 2012 Jun;32(12):2239-2253. PMC3372268, Fig 11

Model depicting miR-155-mediated modulation of macrophage apoptosis. M. bovis BCG induces the upregulation of miR-155 by triggering the TLR2/PI3K pathway. PKCδ and RAS-RAF1-MAPKs play vital roles in M. bovis BCG-induced miR-155 expression through transcriptional factors NF-κB and c-ETS. Induced miR-155 targets PKI-α, a negative regulator of PKA signaling, resulting in the robust activation of the PKA signaling pathway. Overall, miR-155 induces the upregulation of proapoptotic genes by modulating PKA signaling, resulting in macrophage apoptosis.

Possible Mus musculus genes, matched automatically to the figure's text: Tlr2, Pkia, ras, H3
